Automatic matches of the figure's words to Homo sapiens gene names (unchecked): ORM2, ORM1, IFNG, NKX2-1, MATN4, ICOS, CCKAR, MMP12, ITGA7, CREBBP, SPDEF, AREG, TLN1, SCIN, AGR2, CLCA1

Caption: NK2 homeobox 1 (NKX2-1)–Sam Pointed Domain Ets-like Factor (SPDEF)–associated gene network analyzed using Ingenuity Pathway Analysis. (A) Genes/proteins are represented as nodes, and the biological relationship between two nodes is represented as a line. Solid lines indicate direct relationships, dashed lines mean indirect relationships, open line is binding, arrow indicates activation, and closed line is inhibition. mRNAs up- or down-regulated in transgenic mice expressing NKX2-1 after ovalbumin sensitization are color coded in orange or green, respectively. Biological relationships are derived from the combined analyses of microarray samples from transgenic mouse models in which NKX2-1, Spdef, or Foxa2 genes were selectively perturbed; experimental data (reverse transcriptase–polymerase chain reaction, immunoblot, and immunohistochemistry); and peer-reviewed publications (Ingenuity knowledge base). NKX2-1 expression suppressed genes involved in mucus production, goblet cell differentiation (e.g., Spdef, Muc5ac, Muc4, Clca1, Agr2, Scin), and allergic inflammation (e.g., Ccl17, Ccl22, Ccr8, Il4, Il13, and Chia), while promoting the expression of genes involved in acute inflammatory response (e.g., Il6, Saa1, Saa4, Adora3, Orm1, and Orm2) and epithelial development (e.g., NKX2-1, Etv5, Chrna7, Areg). (B) Schema of the inhibitory role of NKX2-1 in goblet cell metaplasia.
Paper: Airway Epithelial Transcription Factor NK2 Homeobox 1 Inhibits Mucous Cell Metaplasia and Th2 Inflammation. Yutaka Maeda, et al. Am J Respir Crit Care Med. 2011 Aug 15;184(4):421-429. PMC3175541, F7
Pathway figure: NK2 homeobox 1 (NKX2-1)–Sam Pointed Domain Ets-like Factor (SPDEF)–associated gene network analyzed using Ingenuity Pathway Analysis
